TRUB1 (Homo sapiens): relations recorded in Comparative Toxicogenomics Database
This database curates links between chemicals and genes. Its gene-to-gene pairs are inferred by rule, often only because both genes are linked to the same chemical, so the cited papers may not show a direct effect.

TRUB1 has its state changed by ABCC1 [PMID 12018890, 23052202, 26598702]; AQP7 [PMID 11972053, 32406909]; AQP9 [PMID 11972053, 15336539, 16968895, 19100828, 19341753, 23563754 and 3 more]; AS3MT [PMID 28537708, 32406909]; CSF3 [PMID 22940758, 26598702]; CTSL [PMID 23968587, 32406909]; GSTO1 [PMID 16930657, 32406909]; PNP [PMID 12928150, 19248796, 32406909]; SLC2A1 [PMID 17064664, 26598702]; SLCO1B1 [PMID 16479312, 32406909].
TRUB1 is affected by 1-nitropyrene [PMID 19041380]; Arsenic Trioxide [PMID 26598702]; Gold [PMID 25523186]; Lactic Acid [PMID 30851411]; all-trans-retinoic acid [PMID 33167477]; arsenite(3-) [PMID 32406909]; benzo[a]pyrene [PMID 27901495]; benzo[a]pyrene diol epoxide I [PMID 19150397]; bisphenol A [PMID 31601247]; caffeine [PMID 35688186]; copper(II) sulfate [PMID 19549813]; coumarin [PMID 35688186]; cyclosporin A [PMID 25562108]; formaldehyde [PMID 23649840]; hydrogen peroxide [PMID 20044591]; ivermectin [PMID 32959892]; methyl methanesulfonate [PMID 23649840, 26011545]; paracetamol [PMID 21420995, 22230336]; ribonucleotide; testosterone [PMID 33359661]; trichostatin A [PMID 24935251]; tunicamycin [PMID 29453283]; urethane [PMID 28818685]; vorinostat [PMID 27188386].
TRUB1 is in a complex with G3BP1.